References for The Synthetic Tetrapeptide Amphiphile (TPA) Family (TC 1.D.81)
============================================================

Basak, D., S. Sridhar, A.K. Bera, and N. Madhavan. (2017). A minimalistic tetrapeptide amphiphile scaffold for transmembrane pores with a preference for sodium. Bioorg Med Chem Lett. [Epub: Ahead of Print]